Text mining of the figure suggests these Homo sapiens genes: HLA-DRB1, BHMT, CBS

Caption: The figure shows a scheme of the hepatic methionine cycle and some of the related pathways mentioned in this review. Methionine is converted to S-adenosylmethionine (AdoMet) by methionine adenosyltransferases (MAT; EC 2.5.1.6); this compound can be used by a multitude of enzymes such as methyltransferases (MTases; EC 2.1.1.X), SAM radical proteins (EC 2.8.1.6 for biotin synthesis) and AdoMet decarboxylase (AdoMetDC; EC 4.1.1.50). Polyamine synthesis occurs with methylthioadenosine (MTA) production, a compound that can be reused for methionine synthesis by the methionine salvage pathway. On the other hand, the action of MTases renders methylated products and S-adenosylhomocysteine (AdoHcy) that can be hydrolyzed by AdoHcy hydrolase (SAHH, EC 3.3.1.1) to adenosine and homocysteine (Hcy). This reaction is reversible and favors AdoHcy synthesis. Hcy can be metabolized through the trans-sulfuration pathway by the consecutive action of cystathionine β synthase (CBS; EC 4.2.1.22) and cystathionine γ lyase (CγL; EC 4.4.1.1) rendering cysteine for glutathione synthesis, among other purposes. In addition, Hcy can also serve in resynthesis of methionine by two reactions catalyzed by methionine synthase (MS; EC 2.1.1.13) and betaine homocysteine methyltransferase (BHMT; EC 2.1.1.5). Some of these steps can be modulated by metabolites synthesized in these pathways and dashed lines indicate the most relevant.
Paper: Structure-function relationships in methionine adenosyltransferases. George D. Markham, et al. Cell Mol Life Sci. ;66(4):636-648. PMC2643306, F1
Pathway figure: Structure-function relationships in methionine adenosyltransferases
